One subsystem of OptFlux repository model iAbaylyiV4, a genome-scale metabolic model of Acinetobacter baylyi ADP1: 2 reactions and 4 genes.
The model file names no subsystems; reactions are grouped by the subsystem or pathway that their identifiers have in BiGG, VMH, KEGG or MetaCyc, so a group may be only a fragment of its pathway.

1. nicotinamide phosphoribosyltransferase
   pyrophosphate + nicotinamide nucleotide <=> niacinamide + prpp  (cytosol)
   Genes: ACIAD_RS04440 [ACIAD0963]

2. nad(p)(+) transhydrogenase (ab-specific)
   nadh [cytosol] + nadp [cytosol] + 2 h+ [periplasm] => 2 h+ [cytosol] + nadph [cytosol] + nad [cytosol]
   Genes: ACIAD_RS13920 [ACIAD3078] and ACIAD_RS13925 [ACIAD3079] and ACIAD_RS13930 [ACIAD3080]

Genes: ACIAD_RS04440, ACIAD_RS13920, ACIAD_RS13925, ACIAD_RS13930

Subsystem: Nicotinate and nicotinamide metabolism